EC 2.4.1.320: 1,4-beta-mannosyl-N-acetylglucosamine phosphorylase (BRENDA)
Reaction: 4-O-beta-D-mannopyranosyl-N-acetyl-D-glucosamine + phosphate = N-acetyl-D-glucosamine + alpha-D-mannose 1-phosphate
Class: Transferases > Glycosyltransferases > Hexosyltransferases
Synonyms: beta-1,4-D-mannosyl-N-acetyl-D-glucosamine phosphorylase, BT1033
MetaCyc pathways: beta-(1,4)-mannan degradation; beta-1,4-D-mannosyl-N-acetyl-D-glucosamine degradation

Nihira, T.; Suzuki, E.; Kitaoka, M.; Nishimoto, M.; Ohtsubo, K.; Nakai, H. Discovery of beta-1,4-D-mannosyl-N-acetyl-D-glucosamine phosphorylase involved in the metabolism of N-glycans (2013), J. Biol. Chem., 288, 27366-27374.
Organisms: Bacteroides thetaiotaomicron, Bacteroides thetaiotaomicron VPI-5482
Protein: BT_1043 (Q8A8X4), BT_1033 (Q8A8Y4) [Bacteroides thetaiotaomicron, Bacteroides thetaiotaomicron VPI-5482]
Reaction and mechanism: 4-O-beta-D-mannopyranosyl-N-acetyl-D-glucosamine + phosphate = N-acetyl-D-glucosamine + alpha-D-mannose 1-phosphate (sequential Bi Bi mechanism) [Bacteroides thetaiotaomicron]
Natural substrates and products: 4-O-beta-D-mannopyranosyl-N-acetyl-D-glucosamine + phosphate <=> N-acetyl-D-glucosamine + alpha-D-mannose 1-phosphate (the enzyme is involved in the degradation of host-derived N-glycans) [Bacteroides thetaiotaomicron, Bacteroides thetaiotaomicron VPI-5482]; 4-O-beta-D-mannosyl-N-acetyl-D-glucosamine + phosphate <=> N-acetyl-D-glucosamine + alpha-D-mannose 1-phosphate [Bacteroides thetaiotaomicron, Bacteroides thetaiotaomicron VPI-5482]; N-acetyl-D-glucosamine + alpha-D-mannose 1-phosphate <=> 4-O-beta-D-mannosyl-N-acetyl-D-glucosamine + phosphate [Bacteroides thetaiotaomicron, Bacteroides thetaiotaomicron VPI-5482]
Substrates and products: 4-O-beta-N-acetyl-D-glucosaminyl-N-acetyl-D-glucosamine + alpha-D-mannose 1-phosphate <=> beta-N-acetyl-D-glucosaminyl-(1->4)-beta-N-acetyl-D-glucosaminyl-(1->4)-D-mannose + phosphate [Bacteroides thetaiotaomicron, Bacteroides thetaiotaomicron VPI-5482]; beta-N-acetyl-D-glucosaminyl-(1->4)-beta-N-acetyl-D-glucosaminyl-(1->4)-D-mannose + phosphate <=> 4-O-beta-N-acetyl-D-glucosaminyl-N-acetyl-D-glucosamine + alpha-D-mannose 1-phosphate [Bacteroides thetaiotaomicron, Bacteroides thetaiotaomicron VPI-5482]; very low activity with D-glucose or D-mannose as acceptor and alpha-D-mannose 1-phosphate as donor [Bacteroides thetaiotaomicron, Bacteroides thetaiotaomicron VPI-5482]; N,N'-diacetylchitobiose + alpha-D-mannose 1-phosphate <=> beta-1,4-D-mannopyranosyl-beta-1,4-N-acetyl-D-glucosaminyl-beta-1,4-N-acetyl-D-glucosamine + phosphate [Bacteroides thetaiotaomicron, Bacteroides thetaiotaomicron VPI-5482]; N-acetyl-D-glucosamine + alpha-D-mannose 1-phosphate <=> 4-O-beta-D-mannopyranosyl-N-acetyl-D-glucosamine + phosphate [Bacteroides thetaiotaomicron, Bacteroides thetaiotaomicron VPI-5482]
KM: 0.6 mM for phosphate (pH 5.5, 30°C, cosubstrate: 4-O-beta-D-mannopyranosyl-N-acetyl-D-glucosamine, phosphorolytic reaction) [Bacteroides thetaiotaomicron]; 2.1 mM for 4-O-beta-D-mannopyranosyl-N-acetyl-D-glucosamine (pH 5.5, 30°C, cosubstrate: phosphate, phosphorolytic reaction) [Bacteroides thetaiotaomicron]; 2.6 mM for alpha-D-mannose 1-phosphate (pH 5.5, 30°C) [Bacteroides thetaiotaomicron]; 2.6 mM for alpha-D-mannose 1-phosphate (pH 5.5, 30°C, cosubstrate: N-acetyl-D-glucosamine, synthetic reaction) [Bacteroides thetaiotaomicron]; 2.7 mM for 4-O-beta-N-acetyl-D-glucosaminyl-N-acetyl-D-glucosamine (pH 5.5, 30°C) [Bacteroides thetaiotaomicron]; 3.8 mM for N-acetyl-D-glucosamine (pH 5.5, 30°C) [Bacteroides thetaiotaomicron]; 3.8 mM for N-acetyl-D-glucosamine (pH 5.5, 30°C, synthetic reaction) [Bacteroides thetaiotaomicron]; 27 mM for N,N'-diacetylchitobiose (pH 5.5, 30°C, synthetic reaction) [Bacteroides thetaiotaomicron]
kcat: 22 s-1 for 4-O-beta-N-acetyl-D-glucosaminyl-N-acetyl-D-glucosamine (pH 5.5, 30°C) [Bacteroides thetaiotaomicron]; 22 s-1 for N,N'-diacetylchitobiose (pH 5.5, 30°C, synthetic reaction) [Bacteroides thetaiotaomicron]; 25 s-1 for alpha-D-mannose 1-phosphate (pH 5.5, 30°C) [Bacteroides thetaiotaomicron]; 25 s-1 for alpha-D-mannose 1-phosphate (pH 5.5, 30°C, cosubstrate: N-acetyl-D-glucosamine, synthetic reaction) [Bacteroides thetaiotaomicron]; 37 s-1 for N-acetyl-D-glucosamine (pH 5.5, 30°C) [Bacteroides thetaiotaomicron]; 37 s-1 for N-acetyl-D-glucosamine (pH 5.5, 30°C, synthetic reaction) [Bacteroides thetaiotaomicron]; 240 s-1 for phosphate (pH 5.5, 30°C, cosubstrate: 4-O-beta-D-mannopyranosyl-N-acetyl-D-glucosamine, phosphorolytic reaction) [Bacteroides thetaiotaomicron]; 240 s-1 for 4-O-beta-D-mannopyranosyl-N-acetyl-D-glucosamine (pH 5.5, 30°C, cosubstrate: phosphate, phosphorolytic reaction) [Bacteroides thetaiotaomicron]
kcat/KM: 0.8 mM-1 s-1 for N,N'-diacetylchitobiose (pH 5.5, 30°C, synthetic reaction) [Bacteroides thetaiotaomicron]; 1.9 mM-1 s-1 for beta-1,4-D-mannopyranosyl-beta-1,4-N-acetyl-D-glucosaminyl-beta-1,4-N-acetyl-D-glucosamine (pH 5.5, 30°C, cosubstrate: phosphate, phosphorolytic reaction) [Bacteroides thetaiotaomicron]; 9.6 mM-1 s-1 for alpha-D-mannose 1-phosphate (pH 5.5, 30°C, cosubstrate: N-acetyl-D-glucosamine, synthetic reaction) [Bacteroides thetaiotaomicron]; 9.6 mM-1 s-1 for N-acetyl-D-glucosamine (pH 5.5, 30°C, synthetic reaction) [Bacteroides thetaiotaomicron]; 110 mM-1 s-1 for 4-O-beta-D-mannopyranosyl-N-acetyl-D-glucosamine (pH 5.5, 30°C, cosubstrate: phosphate, phosphorolytic reaction) [Bacteroides thetaiotaomicron]
Specific activity: 30 µmol/min/mg (pH 5.5, 30°C, substrate: N,N'-diacetylchitobiose) [Bacteroides thetaiotaomicron]; 258 µmol/min/mg (pH 5.5, 30°C, substrate: N-acetyl-D-glucosamine) [Bacteroides thetaiotaomicron]
Function: physiological function (the enzyme is involved in the degradation of host-derived N-glycans) [Bacteroides thetaiotaomicron]
Localisation: cytoplasm [Bacteroides thetaiotaomicron]
Subunits: homotetramer (4 * 35000, SDS-PAGE) [Bacteroides thetaiotaomicron]; homotetramer (4 * 35000, SDS-PAGE, 4 * 37823, amino acid sequence) [Bacteroides thetaiotaomicron]; homotetramer (4 * 37823, calculated from sequence) [Bacteroides thetaiotaomicron]
Molecular weight: 35000 Da (4 * 35000, SDS-PAGE) [Bacteroides thetaiotaomicron]; 35000 Da (4 * 35000, SDS-PAGE, 4 * 37823, amino acid sequence) [Bacteroides thetaiotaomicron]; 37823 Da (4 * 35000, SDS-PAGE, 4 * 37823, amino acid sequence) [Bacteroides thetaiotaomicron]; 37823 Da (4 * 37823, calculated from sequence) [Bacteroides thetaiotaomicron]; 147000 Da (gel filtration) [Bacteroides thetaiotaomicron]
pH optimum: 5.5 [Bacteroides thetaiotaomicron]; 5.5 (phosphorolytic reaction) [Bacteroides thetaiotaomicron]; 5.5 (synthetic reaction) [Bacteroides thetaiotaomicron]
Temperature optimum: 30 °C (assay at) [Bacteroides thetaiotaomicron]
pH stability: 4.5-10.5 (4°C, 24 h, stable) [Bacteroides thetaiotaomicron]; 4.5-10.5 (4°C, 24 h stable) [Bacteroides thetaiotaomicron]
Thermal stability: 55 °C (15 min, stable up to) [Bacteroides thetaiotaomicron]; 55 °C (15 min stable up to) [Bacteroides thetaiotaomicron]
Cloning: expressed in Escherichia coli DH5alpha [Bacteroides thetaiotaomicron]; expression in Escherichia coli [Bacteroides thetaiotaomicron]
Names used: beta-1,4-D-mannosyl-N-acetyl-D-glucosamine phosphorylase [Bacteroides thetaiotaomicron]; BT1033 [Bacteroides thetaiotaomicron]